Organism: Persephonella marina (strain DSM 14350 / EX-H1)

Sub-pathway: protein N(6)-(lipoyl)lysine from octanoyl-[acyl-carrier-protein]
Step 1 of 2: Octanoyltransferase, gene lipB (PERMA_1020), UniProt C0QQ61, EC 2.3.1.181
  octanoyl-[ACP] + L-lysyl-[protein] = N(6)-octanoyl-L-lysyl-[protein] + holo-[ACP] + H(+) [RHEA:17665]
  Location: Cytoplasm
  Evidence for the pathway: by sequence model

Pathway: protein lipoylation via endogenous pathway (protein modification) in Persephonella marina (strain DSM 14350 / EX-H1).
